MAT2A
Organism: Homo sapiens

Complexes listed under this subunit:
1. MAT2A x4 [PDB; PDB:7lnh, PDB:8xj2, PDB:8xam, PDB:7rw5, PDB:6fwb, PDB:6fbn, PDB:6faj, PDB:6fbp]